Organism: Homo sapiens

Regulation collected from pathway and interaction resources:
FOXP3 (Forkhead box protein P3) regulates transcription of [this gene product] [HTRIdb; PMID 20554955]
Binding partners, no direction known: [this gene product] [HINT, HPRD; PMID 19536568, 32979254, 10882717]

Intercellular roles and location: extracellular, intracellular, ligand, secreted

Target: S100A5
Identifier: P33763
Protein name: Protein S100-A5